Model of melatonin regulation of bone mass
Regulation of bone mass through pineal‐derived melatonin‐MT2 receptor pathway. Kunal Sharan, et al. J Pineal Res. 2017 Sep;63(2):e12423. PMC5575491, F5

Model of melatonin regulation of bone mass. Diagrammatic representation of the proposed pathway through which pineal‐derived melatonin regulates bone mass. Tryptophan regulates through a series of reactions the synthesis of pineal‐derived melatonin (PDM) in a Tph1‐dependent manner. PDM then enters the blood stream and acts on the osteoblasts through MT2 receptors to positively regulate bone mass. Trp, tryptophan; Tph1, tryptophan hydroxylase 1; 5‐HTP, 5‐hydroxytryptophan; AADC, aromatic amino acid decarboxylase; AANAT, arylalkylamine N‐acetyltransferase; ASMT, N‐acetylserotonin O‐methyltransferase

Candidate Homo sapiens genes, from OCR of the figure and alias matching: ASMT, AANAT, TPH1
